Calcium Chloride
Sus scrofa, Comparative Toxicogenomics Database, MeSH D002122

Interactions in context:
- Calcium Chloride promotes the reaction [ENPEP protein results in increased hydrolysis of Aspartame] (PMID 8141778)
- [Sodium Bicarbonate co-treated with Calcium Chloride] results in increased activity of GAPDH protein (PMID 26582256)

Effects on cell and tissue processes:
- [Sodium Bicarbonate co-treated with Calcium Chloride] results in increased activation of protein kinase A activity, in Spermatozoa (PMID 26582256)
- [Sodium Bicarbonate co-treated with Calcium Chloride] results in increased cAMP biosynthetic process, in Spermatozoa (PMID 26582256)
- [Sodium Bicarbonate co-treated with Calcium Chloride] results in increased peptidyl-tyrosine phosphorylation, in Spermatozoa (PMID 26582256)
- [Sodium Bicarbonate co-treated with Calcium Chloride] results in increased positive regulation of ATP biosynthetic process, in Spermatozoa (PMID 26582256)
- [Sodium Bicarbonate co-treated with Calcium Chloride] results in increased positive regulation of flagellated sperm motility involved in capacitation, in Spermatozoa (PMID 26582256)
- [Sodium Bicarbonate co-treated with Calcium Chloride] results in increased positive regulation of mitochondrial membrane potential, in Spermatozoa (PMID 26582256)
- [Sodium Bicarbonate co-treated with Calcium Chloride] results in increased positive regulation of sperm capacitation, in Spermatozoa (PMID 26582256)
